marR DNA-binding transcriptional repressor (MarR DNA-binding transcriptional repressor, marR, UniProt P27245)

Organism: Escherichia coli K-12

Reactions it takes part in
Salicylic acid + marR DNA-binding transcriptional repressor <=> MarR-salicylate

Function
Repressor of the marRAB operon which is involved in the activation of both antibiotic resistance and oxidative stress genes. Binds to the marO operator/promoter site.